Curated chemical-gene interactions, Comparative Toxicogenomics Database
Organism: unidentified dogfish

Interactions in context:
- [the compound co-treated with NPY protein] results in increased abundance of Inositol 1,4,5-Trisphosphate (PMID 7742479)

Compound: Norepinephrine (MeSH D009638)
